Reaction: H2O + Spheroidene <-> Hydroxyspheroidene (SABIO-RK)

Rubrivivax gelatinosus: carotenoid 1,2-hydratase (EC 4.2.1.131), crtC (P95619). Source: Heterologous expression, purification, and enzymatic characterization of the acyclic carotenoid 1,2-hydratase from Rubrivivax gelatinosus (PMID 12745254).
  - H2O + Spheroidene => Hydroxyspheroidene; rate law Michaelis-Menten; recombinant; pH 7.8, 28 °C; Vmax 1.367e-09 mol s^-1 g^-1, Vmax/Km(Spheroidene) 1.75 l g^-1 s^-1, Km(Spheroidene) 7.8e-06 M, concentration(Spheroidene) 2e-06 to 4e-05 M